Source: MetaCyc pathway diagram

Processes:
1. coenzyme A + propanoate + ATP => diphosphate + propanoyl-CoA + AMP
   catalysed by: PrpE (needs or is activated by Mg2+) (inhibited by adenosine 5'-propyl phosphate); Acs; AcsA; PrpE
2. H+ + propanoyl-CoA + an oxidized electron-transfer flavoprotein => acryloyl-CoA + a reduced electron-transfer flavoprotein
3. acryloyl-CoA + H2O => 3-hydroxypropanoyl-CoA
   catalysed by: Pcs; 3-hydroxypropionyl-CoA dehydratase
4. 3-hydroxypropanoyl-CoA + H2O => H+ + coenzyme A + 3-hydroxypropanoate
   catalysed by: 3-hydroxypropanonyl-CoA hydrolase [mitochondrion]
5. NAD+ + 3-hydroxypropanoate => NADH + H+ + 3-oxopropanoate
   catalysed by: 3-hydroxypropanonate dehydrogenase [mitochondrion]; DddA
6. ala + 3-oxopropanoate => β-alanine + pyruvate
   catalysed by: β-alanine transaminase (needs or is activated by PLP) (inhibited by p-chloromercuribenzoate); β-alanine aminotransferase [mitochondrion]

The pathway described above is: β-alanine biosynthesis II

Identifier: PWY-3941
